EC 3.1.1.11: pectinesterase (BRENDA) (part 7 of 14)
Reaction: Pectin + n H2O = n methanol + pectate

Expression:
- meta-analysis of biotic stress responsive expression of Oryza sativa PMEs. A number of OsPME genes are transcriptionally responsive to drought, heat, and anaerobic stresses while a few OsPME genes are up- or downregulated by salt and cold stresses. Based on the microarray data, similar expression patterns of OsPMEs are found in response to Magnaporthe grisea and Xanthomonas oryzae pv. oryzae, which cause rice blast and rice bacterial blight diseases, respectively. OsPME2 and 28 show elevated transcript levels in response to both pathogens. More dynamic transcriptional regulation of OsPMEs is found in response to rice stripe virus and brown planthopper. Nine OsPME genes (OsPME9, 15, 16, 20, 27, 28, 34, 41, and 43) are significantly upregulated whereas five OsPME genes (OsPME2, 6, 7, 11, and 17) are downregulated in response to rice stripe virus. Eight OsPME genes (OsPME2, 6, 8, 10, 17, 27, 28, and 32) are significantly upregulated whereas five OsPME genes (OsPME9, 15, 16, 19, and 36) are downregulated in response to brown planthopper; Oryza sativa [Jeong 2015]
- down-regulated (most pectin methylesterase genes from Phytophthora capsici present a decreasing trend of expression from 1 to 5 dpi in tomato fruits. In cucumber fruits, expression levels decrease from 5 to 7 dpi); Phytophthora capsici [Li 2011]
- down-regulated (pectin methylesterase expression decreases during the color change period in fruit ripening); Vitis vinifera [Lacampagne 2010]
- down-regulated (salt stress significantly decreases the PME31 expression, pme31 mutants expression is more affected); Arabidopsis thaliana [Yan 2018]
- up-regulated (gene PME34 is highly expressed in guard cells and in response to the phytohormone abscisic acid); Arabidopsis thaliana [Wu 2017]
- up-regulated (isoform PME3 is induced upon infection with Botrytis cinerea and Pectobacterium carotovorum. The enzyme expression is induced upon herbivore attack as a defense mechanism); Arabidopsis thaliana, Apium graveolens, Solanum nigrum, Nicotiana attenuata [Lionetti 2012]
- up-regulated (pectin methylesterase expression increases at the end of fruit ripening); Vitis vinifera [Lacampagne 2010]
- up-regulated (pectin methylesterase expression is positively regulated by cAMP receptor protein-like protein and RpfF); Xanthomonas campestris pv. campestris [Hsiao 2011]
- up-regulated (the enzyme is activated in response to heat shock. Pectin methylesterae activity during the 40°C treatment (2 h) is higher, by about 2.2fold, than that with the 28°C control treatment); Glycine max [Wu 2010]
- up-regulated (the expression levels of the pectin methylesterase genes from Phytophthora capsici increase from 1 to 7 dpi in pepper. In fruits from pepper and tomato fruits, peaks are reached at 7 dpi. In cucumber fruits, each gene shows minor expression levels from 1 to 3 dpi and exhibits definite peaks at 5 dpi); Phytophthora capsici [Li 2011]
- up-regulated (upon infection, Pectobacterium carotovorum and Botrytis cinerea induce in Arabidopsis a rapid expression of isoform PME3); Arabidopsis thaliana [Raiola 2011]

Localisation:
- subcellular compartmentalization of pectin methylesterases, overview; Oryza sativa [Jeong 2015]
- cell wall; Glycine max, Linum usitatissimum, Cichorium intybus, Actinidia chinensis, Solanum lycopersicum, Arabidopsis thaliana, Oryza sativa, Populus trichocarpa, Daucus carota, Brassica napus, Citrus sinensis, Fragaria x ananassa, Nicotiana tabacum, Nicotiana benthamiana, Citrus sp., Cuscuta pentagona, Castilleja indivisa, Vitis vinifera, Actinidia deliciosa, Carica papaya, Prunus armeniaca [Moustacas 1986, Gaffe 1992, Al-Qsous 2004, Thonar 2006, Ciardiello 2004, Terefe 2005, Chen 2007, Phan 2007, Pelloux 2007, Solecka 2008, Hirsch 2008, Draye 2008, Gasanova 2008, Lewis 2008, Mach 2008, Hewezi 2008, Deytieux-Belleau 2008, Ciardiello 2008, Lacampagne 2010, Savary 2013, Kotnala 2018, Uenal 2015, Jeong 2015, Nguyen 2017, Levesque-Tremblay 2015]
- cell wall (AtPME3 is a ubiquitous cell wall pectin methylesterase); Arabidopsis thaliana [Senechal 2017]
- cell wall (associated); Daucus carota, Lactuca sativa [Rico 2007]
- cell wall (gene PME34 encodes a plasma membrane-localized and cell wall deposited protein); Arabidopsis thaliana [Wu 2017]
- cell wall (ionically bound to cell wall); Capsicum annuum [Castro 2004]
- cell wall (mature part of the protein); Arabidopsis thaliana [Guenin 2011]
- endoplasmic reticulum; Nicotiana tabacum [Bosch 2005]
- extracellular; Aureobasidium pullulans, Naganishia albida, Daucus carota, Lactuca sativa, Citrus sinensis, Sphenophorus levis [Manachini 1988, Finzenhagen 1984, Rico 2007, Torres 2016, Habrylo 2018]
- extracellular (the enzyme is secreted); Xanthomonas oryzae pv. oryzae [Tayi 2016]
- germ plasm; Solanum tuberosum, Solanum phureja [Ross 2011]
- Golgi stack; Nicotiana tabacum [Bosch 2005]
- plasma membrane; Arabidopsis thaliana [Yan 2018]
- plasma membrane (gene PME34 encodes a plasma membrane-localized and cell wall deposited protein); Arabidopsis thaliana [Wu 2017]
- soluble; Diospyros kaki [Ciardiello 2004]

Source tissue:
- analysis of seed anatomy and embryo cell sizes throughout development of wild-type and hms-1 mutant; Arabidopsis thaliana [Levesque-Tremblay 2015]
- highest activity was observed in germinating tissues, young culm, and spikelets, where cells are actively elongating. PMEs exhibit spatial- and stress-specific expression patterns during rice development. Rice PMEs and tissue-specific transcriptional analysis, overview; Oryza sativa [Jeong 2015]
- isoform PE2 expression is not detected in tissues surrounding seeds, such as locular tissue, seed, placenta, and core; Solanum lycopersicum [Hyodo 2013]
- isoform PME3 is ubiquitously expressed in Arabidopsis thaliana, particularly in vascular tissues; Arabidopsis thaliana [Guenin 2011]
- no difference in the expression of pmt gene by laboratory wild-type Xoo strain (BXO43) grown in either nutrient rich PS medium or in plant mimic XOM2 medium; Xanthomonas oryzae pv. oryzae [Tayi 2016]
- no expression is located in other vegetative or floral tissues; Pisum sativum [Gomez 2013]
- the highest PME activity is detected in samples isolated from green fruits, whereas soluble proteins isolated from green and red fruit possess the lowest PMEI inhibitor activity. Root and stems possess high PME activities, while low activities are detected in leaf tissues, suggesting that vegetative tissues also undergo dynamic pectin modification; Solanum lycopersicum [Jeong 2018]
- achene; Ficus pumila var. awkeotsang [Ding 2002, Peng 2005]
- albedo (low activity); Citrus sinensis [Koerner 1980]
- callus; Linum usitatissimum [Gaffe 1992, Al-Qsous 2004]
- cauline leaf (low expression of PME31); Arabidopsis thaliana [Yan 2018]
- commercial preparation; Citrus sinensis [L'Enfant 2015, Nguyen 2017]
- commercial preparation (recombinant enzyme); Aspergillus aculeatus [Duvetter 2006]
- culture medium; Phytophthora infestans [Foerster 1988]
- endocarp; Citrus sinensis [Hirsch 2008]
- epicotyl; Solanum lycopersicum [Gaffe 1997]
- exocarp; Citrus sinensis, Vitis vinifera [Cameron 2008, Luzio 2008, Lacampagne 2010]
- exocarp (highest activity); Datura inoxia, Datura stramonium, Datura metel [Dixit 2013]
- exocarp (pectin methylesterase activity is present before the onset of veraison and increases during skin maturation); Vitis vinifera [Deytieux-Belleau 2008]
- flavedo (low activity); Citrus sinensis [Koerner 1980]
- flower; Citrus sinensis [Cameron 2005]
- flower (moderate to lower expression of PME31); Arabidopsis thaliana [Yan 2018]
- fruit; Carica papaya, Solanum lycopersicum, Citrus sinensis, Psidium guajava, Capsicum annuum, Phaseolus vulgaris, Hippophae rhamnoides subsp. rhamnoides, Hippophae rhamnoides subsp. mongolica, Citrus aurantiifolia, Citrus aurantium, Malpighia glabra, Malus sp., Actinidia deliciosa, Prunus armeniaca [Lim 1993, Fachin 2002, Cameron 2003, Leite 2005, Castro 2004, Terefe 2005, Anthon 2006, Verlent 2007, Duvetter 2006, Harrison 2006, Tribess 2006, de Assis 2007, Zhi 2008, Ciardiello 2008, Savary 2010, Cameron 2011, Vandevenne 2011, Savary 2013, de Freitas 2012, Hyodo 2013, Uenal 2015, Jeong 2018]
- fruit (Easy Pick and Hard Pick fruits with different states of pectin polymerization, higher activity in immature than in mature fruits); Capsicum frutescens [Arancibia 2006]
- fruit (PME activity increases with fruit maturation); Psidium guajava [Carvalho 2008]
- fruit (esocarp-exocarp tissue of unripe fruits, decreasing activity of PME from ripe to senescence stage fruits); Carica papaya [Kotnala 2018]
- fruit (isoenzyme A is the predominant enzyme form); Solanum lycopersicum [Warrilow 1994]
- fruit (isoform PME1 is a minor citrus fruit thermolabile pectin methylesterase); Citrus sinensis [Savary 2010]
- fruit (isoform PME2 is the major thermolabile pectin methylesterase isoenzyme accumulated in citrus pulp tissue); Citrus sinensis [Savary 2010]
- fruit (juice); Citrus sinensis, Citrus reticulata, Citrus reticulata × Citrus sinensis [Carbonell 2006]
- fruit (maximum PME activity is detected in green fruits and steadily decreases to reach a minimum in senescent fruits); Fragaria x ananassa [Draye 2008]
- fruit (rag tissue); Citrus sinensis [Cameron 2005]
- fruit (ripe var. Easy Pick fruit is characterized by pectin ultradegradation and easy fruit detachment from the calyx, while pectin depolymerization and dissolution in ripe var. Hard Pick fruit is limited, PME activity in vivo is detected only in fruit of the Easy Pick line and is associated with decreased pectin methylesterification, some PME isozymes are apparently inactive in vivo, particularly in green fruit and throughout ripening in the Hard Pick line, overview); Capsicum frutescens [Arancibia 2006]
- fruit (the fruits pass from the ripe to overripe stage with increased pectin hydrolysis); Psidium guajava [Garcia-Betanzos 2017]
- fruit (young developing, isozyme profile, expression analysis, overview); Solanum lycopersicum [Phan 2007]
- fruit juice; Citrus x paradisi, Citrus sinensis, Citrus limon, Citrus reticulata [Riener 2009, Hirsch 2008, Hirsch 2011, Torres 2016]
- fruit peel; Citrus sinensis [L'Enfant 2015, Nguyen 2017]
- guard cell (gene PME34 is highly expressed in guard cells and in response to the phytohormone abscisic acid); Arabidopsis thaliana [Wu 2017]
- hypocotyl; Solanum lycopersicum, Vigna radiata, Linum usitatissimum, Arabidopsis thaliana [Gaffe 1997, Goldberg 2001, Al-Qsous 2004, Senechal 2017]
- hypocotyl (isoenzyme B and C in comparable amounts); Solanum lycopersicum [Warrilow 1994]
- juice; Citrus sinensis, Citrus reticulata, Citrus reticulata × Citrus sinensis, Citrus aurantiifolia, Citrus aurantium [Cameron 1996, Ingallinera 2005, Do Amaral 2005, Carbonell 2006, Tribess 2006]
- juice (PME occurs in cream, pellet, and serum layers); Hippophae rhamnoides subsp. rhamnoides, Hippophae rhamnoides subsp. mongolica [Harrison 2006]
- juice (low activity); Citrus sinensis [Koerner 1980]
- leaf; Nicotiana benthamiana, Arabidopsis thaliana, Oryza sativa, Populus trichocarpa, Daucus carota, Brassica napus, Citrus bergamia, Nicotiana tabacum, Solanum lycopersicum, Datura inoxia, Datura stramonium, Datura metel [Dorokhov 2006, Pelloux 2007, Solecka 2008, Laratta 2008, Gasanova 2008, Oikawa 2011, Guenin 2011, Raiola 2011, Dixit 2013, Jeong 2018, Wu 2017]
- leaf (2 month old leaf and flag leaf); Oryza sativa [Jeong 2015]
- leaf (isozyme profile, expression analysis, overview); Solanum lycopersicum [Phan 2007]
- leaf (neutral PME activity is the major isozyme in control and hyperhydric leaves of the three varieties, whilst a decrease in the activity of the acidic isoforms is observed in hyperhydric leaves, high activity in hyperhydrated leaves); Dianthus caryophyllus [Saher 2005]
- leaf (photosynthetic active and vascular tissues); Lactuca sativa [Rico 2007]
- leaf (very low expression of PME31); Arabidopsis thaliana [Yan 2018]
- mesocarp; Citrus sinensis [Hirsch 2008]
- peel; Citrus sinensis [Giovane 1996, Riahi 2003, Savary 2002]
- pericarp; Solanum lycopersicum [Warrilow 1994, Anthon 2006, Vandevenne 2011, Hyodo 2013]
- phloem; Daucus carota [Rico 2007]
- plant embryo; Arabidopsis thaliana [Levesque-Tremblay 2015]
- pod; Phaseolus vulgaris [Laats 1997, Anthon 2006]
- pollen; Nicotiana tabacum, Lilium formosanum, Kali turgidum, Olea europaea [Bosch 2005, Barderas 2007, Salamanca 2010]
- pollen (pollen specific PME detected exclusively in mature pollen and not in any other tissue examined, high activity in pollen tube); Arabidopsis thaliana [Tian 2006]
- pollen (the enzyme is expressed in pollen grains from 4 days before anthesis till anther dehiscence and in pollinated carpels); Pisum sativum [Gomez 2013]
- pollen (tube, the enzyme belongs to the group I of pectinesterases in Arabidopsis thaliana pollen); Arabidopsis thaliana [Chen 2007]
- pollen (tube, the enzyme belongs to the group II of pectinesterases in Arabidopsis thaliana pollen); Arabidopsis thaliana [Chen 2007]
- pollen grain; Nicotiana tabacum [Li 2002]
- pollen tube; Nicotiana tabacum [Li 2002]
- pulp; Carica papaya, Citrus sinensis, Citrus x paradisi, Prunus armeniaca [Lourenco 1984, Koerner 1980, Corredig 2000, Karakus 2009, Lee 2008, Ozler 2008]
- pulp (higher activity in pulp than in juice, relatively low activity in Navel oranges compared with the other strains); Citrus sinensis [Ingallinera 2005]
- root; Daucus carota, Cichorium intybus, Solanum lycopersicum, Arabidopsis thaliana, Linum usitatissimum [Markovic 2002, Johansson 2002, Thonar 2006, Rico 2007, Oikawa 2011, Guenin 2011, Mareck 2012, Senechal 2017, Jeong 2018]
- root (germinating root, 1 month old root, and 2 month old root); Oryza sativa [Jeong 2015]
- root (isoenzyme C is the predominant enzyme form); Solanum lycopersicum [Warrilow 1994]
- seed; Datura inoxia, Datura stramonium, Datura metel, Arabidopsis thaliana [Dixit 2013, Senechal 2017]
- seed (enzyme PME31 is highly expressed in dry seeds); Arabidopsis thaliana [Yan 2018]

References:
[Foerster 1988] Foerster, H. Pectinesterases from Phytophthora infestans (1988), Methods Enzymol., 161, 355-361.
[Manachini 1988] Manachini, P.L.; Parini, C.; Fortina, M.G. Pectic enzymes from Aureobasidium pullulans LV 10 (1988), Enzyme Microb. Technol., 10, 682-685.
[Moustacas 1986] Moustacas, A.M.; Nari, J.; Diamantidis, G.; Noat, C.; Crasnier, M Electrostatic effects and the dynamics of enzyme reactions at the surface of plant cells. 2. The role of pectin methyl esterase in the modulation of electrostatic effects in soybean cell walls (1986), Eur. J. Biochem., 155, 191-197.
[Finzenhagen 1984] Finzenhagen, U.; Emeis, C.C. Pectinesterase from yeast Cryptococcus albidus (1984), Eur. Congr. Biotechnol., 3, 397-401.
[Lourenco 1984] Lourenco, E.J.; Catutani, A.T. Purification and properties of pectinesterase from papaya (1984), J. Sci. Food Agric., 35, 1120-1127.
[Koerner 1980] Koerner, B.; Zimmermann, G.; Berk, Z. Orange pectinesterase: purification, properties, and effect on cloud stability (1980), J. Food Sci., 45, 1203-1206.
[Gaffe 1992] Gaffe, J.; Morvan, C.; Jauneau, A.; Demarty, M. Partial purification of flax cell wall pectin methylesterase (1992), Phytochemistry, 31, 761-765.
[Warrilow 1994] Warrilow, A.G.S.; Turner, R.J.; Jones, M.G. A novel form of pectinesterase in tomato (1994), Phytochemistry, 35, 863-868.
[Gaffe 1997] Gaffe, J.; Tiznado, M.E.; Handa, A.K. Characterization and functional expression of a ubiquitously expressed tomato pectin methylesterase (1997), Plant Physiol., 114, 1547-1556.
[Giovane 1996] Giovane, A.; Laratta, B.; Loiudice, R.; Quagliuolo, L.; Castaldo, D.; Servillo, L. Determination of residual pectin methylesterase activity in food products (1996), Biotechnol. Appl. Biochem., 23, 181-184.
[Laats 1997] Laats, M.M.; Grosdenis, F.; Recourt, K.; Voragen, A.G.J.; Wichers, H.J. Partial purfication and characterization of pectin methylesterase from green beans (Phaseolus vulgaris L.). (1997), J. Agric. Food Chem., 45, 572-577.
[Cameron 1996] Cameron, R.G.; Grohmann, K. Purification and characterization of a thermally tolerant pectin methylesterase from a commercial Valencia fresh frozen orange juice. (1996), J. Agric. Food Chem., 44, 458-462.
[Lim 1993] Lim, Y.M.; Chung, M.C.M. Isolation and characterization of pectin methylesterase from papaya (1993), Arch. Biochem. Biophys., 307, 15-20.
[Fachin 2002] Fachin, D.; Van Loey, A.M.; Nguyen, B.L.; Verlent, I.; Indrawati; Hendrickx, M.E. Comparative Study of the inactivation kinetics of pectin methylesterase in tomato juice and purified form (2002), Biotechnol. Prog., 18, 739-744.
[Riahi 2003] Riahi, E.; Ramaswamy, H.S. High-pressure processing of apple juice: kinetics of pectin methyl esterase inactivation (2003), Biotechnol. Prog., 19, 908-914.
[Markovic 2002] Markovic, O.; Cederlund, E.; Griffiths, W.J.; Lipka, T.; Jornvall, H. Characterization of carrot pectin methylesterase (2002), Cell. Mol. Life Sci., 59, 513-518.
[Johansson 2002] Johansson, K.; El-Ahmad, M.; Friemann, R.; Jornvall, H.; Markovic, O.; Eklund, H. Crystal structure of plant pectin methylesterase (2002), FEBS Lett., 514, 243-249.
[Corredig 2000] Corredig, M.; Wicker, L. Role of cations in the catalysis of thermostable pectinmethylesterase extracted from Marsh grapefruit pulp (2000), J. Agric. Food Chem., 48, 3238-3244.
[Ding 2002] Ding, J.L.; Hsu, J.S.; Wang, M.M.; Tzen, J.T. Purification and glycosylation analysis of an acidic pectin methylesterase in jelly fig (Ficus awkeotsang) achenes (2002), J. Agric. Food Chem., 50, 2920-2925.
[Savary 2002] Savary, B.J.; Hotchkiss, A.T.; Cameron, R.G. Characterization of a salt-independent pectin methylesterase purified from valencia orange peel (2002), J. Agric. Food Chem., 50, 3553-3558.
[Cameron 2003] Cameron, R.G.; Savary, B.J.; Hotchkiss, A.T.; Fishman, M.L.; Chau, H.K.; Baker, R.A.; Grohmann, K. Separation and characterization of a salt-dependent pectin methylesterase from Citrus sinensis var. Valencia fruit tissue (2003), J. Agric. Food Chem., 51, 2070-2075.
[Goldberg 2001] Goldberg, R.; Pierron, M.; Bordenave, M.; Breton, C.; Morvan, C.; Herve du Penhoat, C. Control of mung bean pectinmethylesterase isoform activities: influence of pH and carboxyl group distribution along the pectic chains (2001), J. Biol. Chem., 276, 8841-8847.
[Al-Qsous 2004] Al-Qsous, S.; Carpentier, E.; Klein-Eude, D.; Burel, C.; Mareck, A.; Dauchel, H.; Gomord, V.; Balange, A.P. Identification and isolation of a pectin methylesterase isoform that could be involved in flax cell wall stiffening (2004), Planta, 2004, 369-378.
[Li 2002] Li, Y.Q.; Mareck, A.; Faleri, C.; Moscatelli, A.; Liu, Q.; Cresti, M. Detection and localization of pectin methylesterase isoforms in pollen tubes of Nicotiana tabacum L (2002), Planta, 214, 734-740.
[Thonar 2006] Thonar, C.; Liners, F.; Van Cutsem, P. Polymorphism and modulation of cell wall esterase enzyme activities in the chicory root during the growing season (2006), J. Exp. Bot., 57, 81-89.
[Tian 2006] Tian, G.W.; Chen, M.H.; Zaltsman, A.; Citovsky, V. Pollen-specific pectin methylesterase involved in pollen tube growth (2006), Dev. Biol., 294, 83-91.
[Ingallinera 2005] Ingallinera, B.; Barbagallo, R.N.; Spagna, G.; Palmeri, R.; Todaro, A. Effects of thermal treatments on pectinesterase activity determined in blood oranges juices (2005), Enzyme Microb. Technol., 36, 258-263.
[Leite 2005] Leite, K.M.d.S.C.; Tadiotti, A.C.; Baldochi, D.; Oliveira, O.M.M.F. Partial purification, heat stability and kinetic characterization of the pectinmethylesterase from Brazilian guava, Paluma cultivars (2005), Food Chem., 94, 565-572.
[Castro 2004] Castro, S.M.; Van Loey, A.; Saraiva, J.A.; Smout, C.; Hendrickx, M. Activity and process stability of purified green pepper (Capsicum annuum) pectin methylesterase (2004), J. Agric. Food Chem., 52, 5724-5729.
[Ciardiello 2004] Ciardiello, M.A.; Tamburrini, M.; Tuppo, L.; Carratore, V.; Giovane, A.; Mattei, B.; Camardella, L. Pectin methylesterase from kiwi and kaki fruits: Purification, characterization, and role of pH in the enzyme regulation and interaction with the kiwi proteinaceous inhibitor (2004), J. Agric. Food Chem., 52, 7700-7703.
[Cameron 2005] Cameron, R.G.; Savary, B.J.; Hotchkiss, A.T.; Fishman, M.L. Isolation, characterization, and pectin-modifying properties of a thermally tolerant pectin methylesterase from Citrus sinensis var. Valencia (2005), J. Agric. Food Chem., 53, 2255-2260.
[Terefe 2005] Terefe, N.S.; Delele, M.A.; Van Loey, A.; Hendrickx, M. Effects of cryostabilizers, low temperature, and freezing on the kinetics of the pectin methylesterase-catalyzed de-esterification of pectin (2005), J. Agric. Food Chem., 53, 2282-2288.
[Peng 2005] Peng, C.C.; Hsiao, E.S.; Ding, J.L.; Tzen, J.T. Functional expression in pichia pastoris of an acidic pectin methylesterase from jelly fig (Ficus awkeotsang) (2005), J. Agric. Food Chem., 53, 5612-5616.
[Anthon 2006] Anthon, G.E.; Barrett, D.M. Characterization of the temperature activation of pectin methylesterase in green beans and tomatoes (2006), J. Agric. Food Chem., 54, 204-211.
[Do Amaral 2005] Do Amaral, S.H.; De Assis, S.A.; Oliveira, O.M.M.D.F. Partial purification and characterization of pectin methylesterase from orange (Citrus sinensis) CV. Pera-Rio (2005), J. Food Biochem., 29, 367-380.
[Arancibia 2006] Arancibia, R.A.; Motsenbocker, C.E. Pectin methylesterase activity in vivo differs from activity in vitro and enhances polygalacturonase-mediated pectin degradation in tabasco pepper (2006), J. Plant Physiol., 163, 488-496.
[Bosch 2005] Bosch, M.; Cheung, A.Y.; Hepler, P.K. Pectin methylesterase, a regulator of pollen tube growth (2005), Plant Physiol., 138, 1334-1346.
[Saher 2005] Saher, S.; Piqueras, A.; Hellin, E.; Olmos, E. Pectin methyl esterases and pectins in normal and hyperhydric shoots of carnation cultured in vitro (2005), Plant Physiol. Biochem., 43, 155-159.
[Rico 2007] Rico, D.; Martin-Diana, A.B.; Barry-Ryan, C.; Henehan, G.T.; Frias, J.M. Simultaneous modelling of the thermal degradation kinetics of pectin methylesterase in lettuce (Lactuca sativa L.) and carrot (Daucus carota L.) extracts: analysis of seasonal variation and tissue type (2007), Biosci. Biotechnol. Biochem., 71, 2383-2392.
[Barderas 2007] Barderas, R.; Garcia-Selles, J.; Salamanca, G.; Colas, C.; Barber, D.; Rodriguez, R.; Villalba, M. A pectin methylesterase as an allergenic marker for the sensitization to Russian thistle (Salsola kali) pollen (2007), Clin. Exp. Allergy, 37, 1111-1119.
[Verlent 2007] Verlent, I.; Hendrickx, M.; Verbeyst, L.; Van Loey, A. Effect of temperature and pressure on the combined action of purified tomato pectinmethylesterase and polygalacturonase in presence of pectin (2007), Enzyme Microb. Technol., 40, 1141-1146.
[Carbonell 2006] Carbonell, J.V.; Contreras, P.; Carbonell, L.; Navarro, J.L. Pectin methylesterase activity in juices from mandarins, oranges and hybrids (2006), Eur. Food Res. Technol., 222, 478.
[Dorokhov 2006] Dorokhov, Y.L.; Frolova, O.Y.; Skurat, E.V.; Ivanov, P.A.; Gasanova, T.V.; Sheveleva, A.A.; Ravin, N.V.; Maekinen, K.M.; Klimyuk, V.I.; Skryabin, K.G.; Gleba, Y.Y.; Atabekov, J.G. A novel function for a ubiquitous plant enzyme pectin methylesterase: the enhancer of RNA silencing (2006), FEBS Lett., 580, 3872-3878.
[Duvetter 2006] Duvetter, T.; Fraeye, I.; Sila, D.N.; Verlent, I.; Smout, C.; Hendrickx, M.; Van Loey, A. Mode of de-esterification of alkaline and acidic pectin methyl esterases at different pH conditions (2006), J. Agric. Food Chem., 54, 7825-7831.
[Harrison 2006] Harrison, J.E.; Beveridge, T.H. Pectinesterase activity and proximate analyses of sea buckthorn juices (2006), J. Food Sci., 71, C23-C27.
[Chen 2007] Chen, L.; Ye, D. Roles of pectin methylesterases in pollen-tube growth (2007), J. Integr. Plant Biol., 49, 94-98.
[Tribess 2006] Tribess, T.B.; Tadini, C.C. Inactivation kinetics of pectin methylesterase in orange juice as a function of pH and temperature/time process conditions (2006), J. Sci. Food Agric., 86, 1328-1335.
[de Assis 2007] de Assis, S.A.; Martins, A.B.; Oliveira, O.M. Purification and characterization of pectin methylesterase from acerola (Malpighia glabra L.) (2007), J. Sci. Food Agric., 87, 1845-1849.
[Phan 2007] Phan, T.D.; Bo, W.; West, G.; Lycett, G.W.; Tucker, G.A. Silencing of the major salt-dependent isoform of pectinesterase in tomato alters fruit softening (2007), Plant Physiol., 144, 1960-1967.
[Pelloux 2007] Pelloux, J.; Rusterucci, C.; Mellerowicz, E.J. New insights into pectin methylesterase structure and function (2007), Trends Plant Sci., 12, 267-277.
[Solecka 2008] Solecka, D.; Zebrowski, J.; Kacperska, A. Are pectins involved in cold acclimation and de-acclimation of winter oil-seed rape plants? (2008), Ann. Bot., 101, 521-530.
[Cameron 2008] Cameron, R.G.; Luzio, G.A.; Goodner, K.; Williams, M.A. Demethylation of a model homogalacturonan with a salt-independent pectin methylesterase from citrus: I. Effect of pH on demethylated block size, block number and enzyme mode of action (2008), Carbohydr. Polym., 71, 287-299.
[Luzio 2008] Luzio, G.A.; Cameron, R.G. Demethylation of a model homogalacturonan with the salt-independent pectin methylesterase from citrus. II. Structure--function analysis (2008), Carbohydr. Polym., 71, 300-309.
[Riener 2009] Riener, J.; Noci, F.; Cronin, D.A.; Morgan, D.J.; Lyng, J.G. Combined effect of temperature and pulsed electric fields on pectin methyl esterase inactivation in red grapefruit juice (Citrus paradisi) (2009), Eur. Food Res. Technol., 228, 373-379.
[Laratta 2008] Laratta, B.; De Masi, L.; Minasi, P.; Giovane, A. Pectin methylesterase in Citrus bergamia R.: purification, biochemical characterization and sequence of the exon related to the enzyme active site (2008), Food Chem., 110, 829-837.
[Carvalho 2008] Carvalho, A.B.; de Assis, S.A.; Leite, K.M.; Bach, E.E.; Oliveira, O.M. Pectin methylesterase activity and ascorbic acid content from guava fruit, cv. Predilecta, in different phases of development (2008), Int. J. Food Sci. Nutr., 60, 255-265.
[Zhi 2008] Zhi, X.; Zhang, Y.; Hu, X.; Wu, J.; Liao, X. Inactivation of apple pectin methylesterase induced by dense phase carbon dioxide (2008), J. Agric. Food Chem., 56, 5394-5400.
[Hirsch 2008] Hirsch, A.R.; Foerch, K.; Neidhart, S.; Wolf, G.; Carle, R. Effects of thermal treatments and storage on pectin methylesterase and peroxidase activity in freshly squeezed orange juice (2008), J. Agric. Food Chem., 56, 5691-5699.
[Karakus 2009] Karakus, E.; Pekyardimci, S. Immobilization of apricot pectinesterase (Prunus armeniaca L.) on porous glass beads and its characterization (2009), J. Mol. Catal. B, 56, 13-19.
[Draye 2008] Draye, M.; Van Cutsem, P. Pectin methylesterases induce an abrupt increase of acidic pectin during strawberry fruit ripening (2008), J. Plant Physiol., 165, 1152-1160.
[Lee 2008] Lee, H.; Rivner, J.; Urbauer, J.L.; Garti, N.; Wicker, L. De-esterification pattern of Valencia orange pectinmethylesterases and characterization of modified pectins (2008), J. Sci. Food Agric., 88, 2102-2110.
[Gasanova 2008] Gasanova, T.V.; Skurat, E.V.; Frolova, O.Y.; Semashko, M.A.; Dorokhov, Y.L. Pectin methylesterase as a factor of plant transcriptome stability (2008), Mol. Biol., 42, 421-429.
[Lewis 2008] Lewis, K.C.; Selzer, T.; Shahar, C.; Udi, Y.; Tworowski, D.; Sagi, I. Inhibition of pectin methyl esterase activity by green tea catechins (2008), Phytochemistry, 69, 2586-2592.
[Mach 2008] Mach, J. Will remodel to suit: cellulose binding protein secreted by a parasitic nematode interacts with Arabidopsis pectin methylesterase (2008), Plant Cell, 20, 2927.
[Hewezi 2008] Hewezi, T.; Howe, P.; Maier, T.R.; Hussey, R.S.; Mitchum, M.G.; Davis, E.L.; Baum, T.J. Cellulose binding protein from the parasitic nematode Heterodera schachtii interacts with Arabidopsis pectin methylesterase: cooperative cell wall modification during parasitism (2008), Plant Cell, 20, 3080-3093.
[Deytieux-Belleau 2008] Deytieux-Belleau, C.; Vallet, A.; Doneche, B.; Geny, L. Pectin methylesterase and polygalacturonase in the developing grape skin (2008), Plant Physiol. Biochem., 46, 638-646.
[Ozler 2008] Ozler, A.; Karakus, E.; Pekyardimci, S. Purification and biochemical characteristics of pectinesterase from Malatya apricot (Prunus armeniaca L.) (2008), Prep. Biochem. Biotechnol., 38, 358-375.
[Ciardiello 2008] Ciardiello, M.A.; DAvino, R.; Amoresano, A.; Tuppo, L.; Carpentieri, A.; Carratore, V.; Tamburrini, M.; Giovane, A.; Pucci, P.; Camardella, L. The peculiar structural features of kiwi fruit pectin methylesterase: amino acid sequence, oligosaccharides structure, and modeling of the interaction with its natural proteinaceous inhibitor (2008), Proteins Struct. Funct. Bioinform., 71, 195-206.
[Lacampagne 2010] Lacampagne, S.; Lambert, C.; Belleau-Deytieux, C.; LHyvernay, A.; Don่che, B.; Geny, L. Expression, activity and cellular localization of pectin methylesterase in grape berry skin during ripening (2010), Acta Hortic., 877, 1057-1062.
[Hirsch 2011] Hirsch, A.; Alexandra, K.; Carle, R.; Neidhart, S. Impact of minimal heat-processing on pectin methylesterase and peroxidase activity in freshly squeezed Citrus juices (2011), Eur. Food Res. Technol., 232, 71-81.
[Salamanca 2010] Salamanca, G.; Rodriguez, R.; Quiralte, J.; Moreno, C.; Pascual, C.Y.; Barber, D.; Villalba, M. Pectin methylesterases of pollen tissue, a major allergen in olive tree (2010), FEBS J., 277, 2729-2739.
[Savary 2010] Savary, B.; Vasu, P.; Nunez, A.; Cameron, R. Identification of thermolabile pectin methylesterases from sweet orange fruit by peptide mass fingerprinting (2010), J. Agric. Food Chem., 58, 12462-12468.
[Cameron 2011] Cameron, R.G.; Luzio, G.A.; Vasu, P.; Savary, B.J.; Williams, M.A. Enzymatic modification of a model homogalacturonan with the thermally tolerant pectin methylesterase from Citrus: 1. Nanostructural characterization, enzyme mode of action, and effect of pH (2011), J. Agric. Food Chem., 59, 2717-2724.
[Li 2011] Li, P.; Feng, B.; Wang, H.; Tooley, P.W.; Zhang, X. Isolation of nine Phytophthora capsici pectin methylesterase genes which are differentially expressed in various plant species (2011), J. Basic Microbiol., 51, 61-70.
[Wu 2010] Wu, H.C.; Hsu, S.F.; Luo, D.L.; Chen, S.J.; Huang, W.D.; Lur, H.S.; Jinn, T.L. Recovery of heat shock-triggered released apoplastic Ca2+ accompanied by pectin methylesterase activity is required for thermotolerance in soybean seedlings (2010), J. Exp. Bot., 61, 2843-2852.
[Ross 2011] Ross, H.A.; Wright, K.M.; McDougall, G.J.; Roberts, A.G.; Chapman, S.N.; Morris, W.L.; Hancock, R.D.; Stewart, D.; Tucker, G.A.; James, E.K.; Taylor, M.A. Potato tuber pectin structure is influenced by pectin methyl esterase activity and impacts on cooked potato texture (2011), J. Exp. Bot., 62, 371-381.
[Oikawa 2011] Oikawa, P.Y.; Giebel, B.M.; da Silveira Lobo OReilly Sternberg, L.; Li, L.; Timko, M.P.; Swart, P.K.; Riemer, D.D.; Mak, J.E.; Lerdau, M.T. Leaf and root pectin methylesterase activity and 13C/12C stable isotopic ratio measurements of methanol emissions give insight into methanol production in Lycopersicon esculentum (2011), New Phytol., 191, 1031-1040.
[Guenin 2011] Guenin, S.; Mareck, A.; Rayon, C.; Lamour, R.; Assoumou Ndong, Y.; Domon, J.M.; Senechal, F.; Fournet, F.; Jamet, E.; Canut, H.; Percoco, G.; Mouille, G.; Rolland, A.; Rusterucci, C.; Guerineau, F.; Van Wuytswinkel, O.; Gillet, F.; Driouich, A.; Lerouge, P.; Gutierrez, L.; Pelloux, J. Identification of pectin methylesterase 3 as a basic pectin methylesterase isoform involved in adventitious rooting in Arabidopsis thaliana (2011), New Phytol., 192, 114-126.
[Hsiao 2011] Hsiao, Y.M.; Liu, Y.F.; Huang, Y.L.; Lee, P.Y. Transcriptional analysis of pmeA gene encoding a pectin methylesterase in Xanthomonas campestris pv. campestris (2011), Res. Microbiol., 162, 270-278.
[Vandevenne 2011] Vandevenne, E.; Van Buggenhout, S.; Peeters, M.; Compernolle, G.; Declerck, P.; Hendrickx, M.; Van Loey, A.; Gils, A. Development of an immunological toolbox to detect endogenous and exogenous pectin methylesterase in plant-based food products (2011), Food Res. Int., 44, 931-939.
[Savary 2013] Savary, B.J.; Vasu, P.; Cameron, R.G.; McCollum, T.G.; Nunez, A. Structural characterization of the thermally tolerant pectin methylesterase purified from Citrus sinensis fruit and its gene sequence (2013), J. Agric. Food Chem., 61, 12711-12719.
[Lionetti 2012] Lionetti, V.; Cervone, F.; Bellincampi, D. Methyl esterification of pectin plays a role during plant-pathogen interactions and affects plant resistance to diseases (2012), J. Plant Physiol., 169, 1623-1630.
[Raiola 2011] Raiola, A.; Lionetti, V.; Elmaghraby, I.; Immerzeel, P.; Mellerowicz, E.J.; Salvi, G.; Cervone, F.; Bellincampi, D. Pectin methylesterase is induced in Arabidopsis upon infection and is necessary for a successful colonization by necrotrophic pathogens (2011), Mol. Plant Microbe Interact., 24, 432-440.
[de Freitas 2012] de Freitas, S.T.; Handa, A.K.; Wu, Q.; Park, S.; Mitcham, E.J. Role of pectin methylesterases in cellular calcium distribution and blossom-end rot development in tomato fruit (2012), Plant J., 71, 824-835.
[Gomez 2013] Gomez, M.D.; Renau-Morata, B.; Roque, E.; Polaina, J.; Beltran, J.P.; Canas, L.A. PsPMEP, a pollen-specific pectin methylesterase of pea (Pisum sativum L.) (2013), Plant Reprod., 26, 245-254.
[Mareck 2012] Mareck, A.; Lamour, R.; Schaumann, A.; Chan, P.; Driouich, A.; Pelloux, J.; Lerouge, P. Analysis of LuPME3, a pectin methylesterase from Linum usitatissimum, revealed a variability in PME proteolytic maturation (2012), Plant Signal. Behav., 7, 59-61.
[Dixit 2013] Dixit, S.; Upadhyay, S.K.; Singh, H.; Pandey, B.; Chandrashekar, K.; Verma, P.C. Pectin methylesterase of Datura species, purification, and characterization from Datura stramonium and its application (2013), Plant Signal. Behav., 8, e25681.
[Hyodo 2013] Hyodo, H.; Terao, A.; Furukawa, J.; Sakamoto, N.; Yurimoto, H.; Satoh, S.; Iwai, H. Tissue specific localization of pectin-Ca2+ cross-linkages and pectin methyl-esterification during fruit ripening in tomato (Solanum lycopersicum) (2013), PLoS ONE, 8, e78949.
[Yan 2018] Yan, J.; He, H.; Fang, L.; Zhang, A. Pectin methylesterase31 positively regulates salt stress tolerance in Arabidopsis (2018), Biochem. Biophys. Res. Commun., 496, 497-501 .
[Garcia-Betanzos 2017] Garcia-Betanzos, C.I.; Hernandez-Sanchez, H.; Bernal-Couoh, T.F.; Quintanar-Guerrero, D.; Zambrano-Zaragoza, M.L. Physicochemical, total phenols and pectin methylesterase changes on quality maintenance on guava fruit (Psidium guajava L.) coated with candeuba wax solid lipid nanoparticles-xanthan gum (2017), Food Res. Int., 101, 218-227 .
[Torres 2016] Torres, E.F.; Gonzalez-M, G.; Klotz, B.; Rodrigo, D. Effects of high hydrostatic pressure and temperature increase on Escherichia coli spp. and pectin methyl esterase inactivation in orange juice (2016), Food Sci. Technol. Int., 22, 173-180 .
[Habrylo 2018] Habrylo, O.; Evangelista, D.E.; Castilho, P.V.; Pelloux, J.; Henrique-Silva, F. The pectinases from Sphenophorus levis Potential for biotechnological applications (2018), Int. J. Biol. Macromol., 112, 499-508 .
[L'Enfant 2015] L'Enfant, M.; Domon, J.M.; Rayon, C.; Desnos, T.; Ralet, M.C.; Bonnin, E.; Pelloux, J.; Pau-Roblot, C. Substrate specificity of plant and fungi pectin methylesterases identification of novel inhibitors of PMEs (2015), Int. J. Biol. Macromol., 81, 681-691 .
[Senechal 2017] Senechal, F.; Habrylo, O.; Hocq, L.; Domon, J.M.; Marcelo, P.; Lefebvre, V.; Pelloux, J.; Mercadante, D. Structural and dynamical characterization of the pH-dependence of the pectin methylesterase-pectin methylesterase inhibitor complex (2017), J. Biol. Chem., 292, 21538-21547 .
[Kotnala 2018] Kotnala, B.; N, S.M.; Vasu, P. Purification and characterization of a salt-dependent pectin methylesterase from Carica papaya fruit mesocarp-exocarp tissue (2018), J. Food Sci., 83, 2062-2070 .
[Uenal 2015] Uenal, M.U.e.; Sener, A. Extraction and characterization of pectin methylesterase from Alyanak apricot (Prunus armeniaca L) (2015), J. Food Sci. Technol., 52, 1194-1199 .
[Jeong 2015] Jeong, H.Y.; Nguyen, H.P.; Lee, C. Genome-wide identification and expression analysis of rice pectin methylesterases implication of functional roles of pectin modification in rice physiology (2015), J. Plant Physiol., 183, 23-29 .
[Nguyen 2017] Nguyen, H.P.; Jeong, H.Y.; Jeon, S.H.; Kim, D.; Lee, C. Rice pectin methylesterase inhibitor28 (OsPMEI28) encodes a functional PMEI and its overexpression results in a dwarf phenotype through increased pectin methylesterification levels (2017), J. Plant Physiol., 208, 17-25 .
[Levesque-Tremblay 2015] Levesque-Tremblay, G.; Mueller, K.; Mansfield, S.D.; Haughn, G.W. Highly methyl esterified seeds is a pectin methyl esterase involved in embryo development (2015), Plant Physiol., 167, 725-737 .
[Jeong 2018] Jeong, H.Y.; Nguyen, H.P.; Eom, S.H.; Lee, C. Integrative analysis of pectin methylesterase (PME) and PME inhibitors in tomato (Solanum lycopersicum) identification, tissue-specific expression, and biochemical characterization (2018), Plant Physiol. Biochem., 132, 557-565 .
[Wu 2017] Wu, H.C.; Huang, Y.C.; Stracovsky, L.; Jinn, T.L. Pectin methylesterase is required for guard cell function in response to heat (2017), Plant Signal. Behav., 12, e1338227 .
[Tayi 2016] Tayi, L.; Maku, R.V.; Patel, H.K.; Sonti, R.V. Identification of pectin degrading enzymes secreted by Xanthomonas oryzae pv. oryzae and determination of their role in virulence on rice (2016), PLoS ONE, 11, e0166396 .